Curated chemical-gene interactions, Comparative Toxicogenomics Database
Organism: Chilo suppressalis

The compound results in increased expression of mRNA:
- SOD2 (PMID 29939281)

Compound: Cadmium Chloride (MeSH D019256)
